Organism: Homo sapiens
Source: Ramilowski location, location

Members (49):
- ABRA, ACTN1, ACTN2, ANK1, ANK2, ARHGEF25, CAPZB, CAVIN4, CMYA5, CSRP3, DNAJB6, DST, ENO1, FBXL22, FBXO22, FERMT2, FHOD3, FLNB, FLNC, GLRX3, IGFN1, ILK, KLHL41, KY, LDB3, MYL2, MYO18B, MYOM1, MYOM2, MYOM3, MYOT, MYOZ2, MYOZ3, MYPN, MYZAP, NBR1, NEB, NEXN, OBSCN, PALLD, PARVA, PARVB, PDLIM3, SMTNL1, SPTBN1, SYNE1, TCAP, TRIM54, TRIM63

Category: sarcomere